EC 1.16.1.8: [methionine synthase] reductase

Reaction catalysed:
- 2 methylcob(III)alamin-[methionine synthase] + 2 S-adenosyl-L-homocysteine + NADP(+) + H(+) = 2 cob(II)alamin-[methionine synthase] + 2 S-adenosyl-L-methionine + NADPH
Other names: [methionine synthase]-cobalamin methyltransferase (cob(II)alamin reducing); methionine synthase cob(II)alamin reductase (methylating); methionine synthase reductase
Comments:
- The substrate of the enzyme is the inactivated cobalt(II) form of EC 2.1.1.13.
- Electrons are transferred from NADPH to FAD to FMN.
- Formerly EC 2.1.1.135.
Class: Oxidoreductases (EC 1.-.-.-) > Oxidizing metal ions (EC 1.16.-.-) > With NAD(+) or NADP(+) as acceptor (EC 1.16.1.-)
Rhea reactions: 2 methylcob(III)alamin-[methionine synthase] + 2 S-adenosyl-L-homocysteine + NADP(+) + H(+) = 2 cob(II)alamin-[methionine synthase] + 2 S-adenosyl-L-methionine + NADPH (RHEA:23908)
Cofactors recorded on its proteins: FAD (5), FMN (5)

Swiss-Prot proteins (5 in 5 organisms):
- Bos taurus (Bovine): MTRR (Q4JIJ2)
- Caenorhabditis elegans: mtrr-1 (Q17574)
- Homo sapiens (Human): MTRR (Q9UBK8)
- Mus musculus (Mouse): Mtrr (Q8C1A3)
- Rattus norvegicus (Rat): Mtrr (Q498R1)
